Sorbs2 (MGI:MGI:1924574)
Organism: Mus musculus
Type: Gene Ontology causal activity model

Annotated activities:
- Sorbs2 acts causally upstream of or within Notch signaling pathway [PMID 23117660]
- Sorbs2 acts causally upstream of or within acetylcholine receptor signaling pathway [PMID 26527617]
- Sorbs2 acts causally upstream of or within regulation of skeletal muscle acetylcholine-gated channel clustering [PMID 26527617]
- Sorbs2 has protein binding; input Crkl [PMID 26527617]
- Sorbs2 has protein domain specific binding; input Eef1a1 [PMID 21689717]
Other statements:
- Sorbs2 (located in plasma membrane) [PMID 21689717]
- Sorbs2 (located in synapse) [PMID 26527617]